Type: protein
Organism: Homo sapiens

Targets:
1. [this protein] up-regulates Proliferation (phenotype) (indirect). PMID 29928434
2. [this protein] down-regulates Apoptosis (phenotype) (indirect). PMID 29928434

Regulator: GSTA1
Identifier: P08263
Protein name: Glutathione S-transferase A1